Organism: Streptococcus pyogenes serotype M5 (strain Manfredo)

Sub-pathway: D-alanine from L-alanine
Step 1 of 1: Alanine racemase, gene alr (SpyM50314), UniProt A2RCT3, EC 5.1.1.1
  L-alanine = D-alanine [RHEA:20249]
  Cofactors: pyridoxal 5'-phosphate
  Function: Catalyzes the interconversion of L-alanine and D-alanine. May also act on other amino acids.
  Evidence for the pathway: by sequence model

Pathway: D-alanine biosynthesis (amino-acid biosynthesis) in Streptococcus pyogenes serotype M5 (strain Manfredo).
